MNXR195885: reaction in the MetaNetX namespace

Reaction: Dialdehyde 11678 + H(+) = strictosidine aglycone
Mass and charge balanced.
Compounds:
- Dialdehyde 11678 (MNXM1369977; chebi:4484), C21H24N2O4, charge 0, SMILES C=C[C@@H](C=O)[C@H](C[C@@H]1NCCC2=C1NC1=CC=CC=C12)/C(=C/O)C(=O)OC
- H(+) (MNXM1; mnx:PROTON), H, charge 1, SMILES [H+]
- strictosidine aglycone (MNXM3362; chebi:58012), C21H25N2O4, charge 1, SMILES C=C[C@H]1[C@H](O)OC=C(C(=O)OC)[C@H]1C[C@@H]1[NH2+]CCC2=C1NC1=C2C=CC=C1

The same reaction in each source database:
- KEGG R05844: Strictosidine aglycone <=> Dialdehyde
